MNXR161186: Phospholipid: diacylglycerol acyltransferase (16:1(9Z)/20:4(5Z,8Z,11Z,14Z)/20:4(5Z,8Z,11Z,14Z))

Reaction: 1,2-Diacyl-sn-glycerol(16:1(9Z)/20:4(5Z,8Z,11Z,14Z)) + Phosphatidylcholine(20:5(5Z,8Z,11Z,14Z,17Z)/20:4(5Z,8Z,11Z,14Z)) = 1-20:5(5Z,8Z,11Z,14Z,17Z)-2-lysophosphatidylcholine + Triacylglycerol (16:1(9Z)/20:4(5Z,8Z,11Z,14Z)/20:4(5Z,8Z,11Z,14Z))
Not balanced or not checked.
Compounds:
- 1,2-Diacyl-sn-glycerol(16:1(9Z)/20:4(5Z,8Z,11Z,14Z)) (MNXM1091528; biggM:12dgr1619Z204n6)
- Phosphatidylcholine(20:5(5Z,8Z,11Z,14Z,17Z)/20:4(5Z,8Z,11Z,14Z)) (MNXM1093805; biggM:pc205n3204n6)
- 1-20:5(5Z,8Z,11Z,14Z,17Z)-2-lysophosphatidylcholine (MNXM1091654; biggM:1agpc205)
- Triacylglycerol (16:1(9Z)/20:4(5Z,8Z,11Z,14Z)/20:4(5Z,8Z,11Z,14Z)) (MNXM1094201; biggM:tag1619Z204n6204n6)

The same reaction in each source database:
- BiGG PLDAGAT_HDE_ARA_ARA_PC_7_c (Phospholipid: diacylglycerol acyltransferase (16:1(9Z)/20:4(5Z,8Z,11Z,14Z)/20:4(5Z,8Z,11Z,14Z))): 1-20:5(5Z,8Z,11Z,14Z,17Z)-2-lysophosphatidylcholine + Triacylglycerol (16:1(9Z)/20:4(5Z,8Z,11Z,14Z)/20:4(5Z,8Z,11Z,14Z)) = Phosphatidylcholine(20:5(5Z,8Z,11Z,14Z,17Z)/20:4(5Z,8Z,11Z,14Z)) + 1,2-Diacyl-sn-glycerol(16:1(9Z)/20:4(5Z,8Z,11Z,14Z))
